NAA20 (N(alpha)-acetyltransferase 20, NatB catalytic subunit)
Signalling relations curated in SPIKE. Organism: Homo sapiens.

Interacts with: IKBKE (Y2H) [PMID 17145710, 17353931]